Complex: Matrilin-1 complex
Organism: Mus musculus
Complex Portal accession: CPX-4463
Also called: Matrilin-1 homotrimer; Cartilage matrix protein complex
Assembly: Homotrimer

A cartilage extracellular matrix complex that mediates interactions between major components of the extracellular matrix such as collagens and proteoglycans and contributes to their fibrillar network.

Properties: The structure of all matrilins is conserved: one or two von Willebrand factor A-like domains are interspersed by a variable number of epidermal growth factor-like calcium-binding domains and a small, C-terminal coiled-coil alpha-helical domain that facilitates oligomerisation. Matrilin-1 mainly assembles as trimers but may also form tetramers. It also combines with Matrilin-3 forming heterotrimers, -tetramers and -oligomers (CPX-4504).

Gene Ontology: matrilin complex (GO:0120216); calcium ion binding (GO:0005509); extracellular matrix structural constituent (GO:0005201); extracellular matrix organization (GO:0030198); extracellular matrix (GO:0031012)

Components:
Matn1 (Matrilin-1, UniProt P51942), 3 copies

Evidence: biological system reconstruction evidence based on inference from background scientific knowledge used in manual assertion (ECO:0005547)
References: PMID 9651330, PMID 10660556, PMID 15075323, PMID 10367731, PMID 9699631, PMID 29310791, PMID 10397755, PMID 1600245